Nrbp1 (MGI:MGI:2183436)
GO-CAM causal activity model. Organism: Mus musculus.

Annotated activities:
- Nrbp1 acts causally upstream of or within not JNK cascade [sequence orthology: PMID 11956649]
- Nrbp1 has protein serine/threonine kinase activity [sequence orthology: PMID 11956649]
Other statements:
- Nrbp1 (located in endomembrane system) [sequence orthology: PMID 11956649]
- Nrbp1 (located in not nucleus) [sequence orthology: PMID 11956649]